Pathway: UMP biosynthesis via salvage pathway
Organism: Escherichia coli O8 (strain IAI1)

Class: Pyrimidine metabolism

Sub-pathway: UMP from uracil
Step 1 of 1: Uracil phosphoribosyltransferase, gene upp (ECIAI1_2550), UniProt B7M7K2, EC 2.4.2.9
  UMP + diphosphate = 5-phospho-alpha-D-ribose 1-diphosphate + uracil [RHEA:13017]
  Cofactors: Mg(2+)
  Regulation: Allosterically activated by GTP.
  Evidence for the pathway: by sequence model
